Flumedroxone (INN)
KEGG drug D07296

Properties:
- Formula: C22H29F3O3
- Exact mass: 398.2069
- Mol weight: 398.46

Efficacy:
- Antimigraine

Classification:
- Anatomical Therapeutic Chemical (ATC) classification > N NERVOUS SYSTEM > N02 ANALGESICS > N02C ANTIMIGRAINE PREPARATIONS > N02CB Corticosteroid derivatives > N02CB01 Flumedroxone

Comment:
- Steroidal
- ATC code: N02CB01

Cross-references:
- CAS: 15687-21-5
- PubChem: 51091633
- LigandBox: D07296
- NIKKAJI: J16.173J
